Pathway: purine nucleotide biosynthesis
Organism: Vibrio vulnificus (strain CMCP6)

Class: Purine metabolism

Regulator: HTH-type transcriptional repressor PurR, gene purR (VV1_2138), UniProt Q8DAQ5
  Function: Is the main repressor of the genes involved in the de novo synthesis of purine nucleotides, regulating purB, purC, purEK, purF, purHD, purL, purMN and guaBA expression. PurR is allosterically activated to bind its cognate DNA by binding the purine corepressors, hypoxanthine or guanine, thereby effecting transcription repression.
